# exodeoxyribonuclease VII large subunit
KEGG ortholog K03601
Symbol: xseA
EC: 3.1.11.6

## Pathways
  Mismatch repair (map03430)

## Functional classification
  KEGG Orthology (KO) > Brite Hierarchies > Protein families: genetic information processing > DNA repair and recombination proteins
  Enzymes > 3. Hydrolases > 3.1  Acting on ester bonds > 3.1.11  Exodeoxyribonucleases producing 5'-phosphomonoesters > 3.1.11.6  exodeoxyribonuclease VII
  DNA repair and recombination proteins > Prokaryotic type > SSBR (single strand breaks repair) > MMR (mismatch excision repair) > DNA exonucleases

## Genes in model organisms
  Escherichia coli K-12 MG1655: xseA
  Bacillus subtilis subsp. subtilis 168: xseA
  Mycobacterium tuberculosis H37Rv: xseA
  Pseudomonas aeruginosa PAO1: xseA

## Cross-references
  COG: COG1570
  GO: 0008855

## References
  Vales LD et al. Subunit structure of Escherichia coli exonuclease VII. J Biol Chem 257:8799-805 (1982) PMID:6284744
